# Insulin Resistance
Organism: Homo sapiens
Source: DisGeNet, disease

Members (52):
ACACB, ADIPOQ, ADRB2, AHR, AR, C3, CASP1, CD36, CPE, CTF1, EGFR, GH1, GNAS, GPX3, HMGA1, HMOX1, HSD11B1, IGFALS, IGFBP2, INS, INSR, IRS1, IRS2, KCNJ11, KLF14, LEP, LEPR, LIPC, MC4R, NEIL1, NOS3, NR4A1, NR4A3, PIK3R1, PLTP, PPARA, PPARG, PRKAA1, PRKAA2, PTEN, PTPN1, RETN, SELENOP, SIRT1, SLC2A4, SOD2, SREBF1, SREBF2, STS, TNF
TRIB3, XBP1